Regulon: Rv0324 regulon
Species: Mycobacterium tuberculosis H37Rv
Database: CoryneRegNet 7
Regulator gene: transcriptional regulator

Activated targets (24):
Operon starting at Rv0032
  - Rv0034, hypothetical protein: site AGCTCGGTGATCAAC, experimental (Minch et al. 2015), PMID 25581030
Operon starting at Rv0057
  - dnaB (Rv0058), replicative DNA helicase: site GTCATCAACG, experimental (Minch et al. 2015), PMID 25581030
- Rv0097, oxidoreductase: experimental (Minch et al. 2015), PMID 25581030
- Rv0324, transcriptional regulator: site TCAGCTCGTTGAG, experimental (Minch et al. 2015), PMID 25581030
- Rv1184c, hypothetical protein: site CACGATGAACATC, experimental (Minch et al. 2015), PMID 25581030
Operon starting at Rv1354c
  - Rv1356c, hypothetical protein: experimental (Minch et al. 2015), PMID 25581030
- Rv1587c, hypothetical protein: site GGCATCACCCTGAGCAAC, experimental (Minch et al. 2015), PMID 25581030
- Rv1889c: site TCATCGCGATGGTCA, experimental (Minch et al. 2015), PMID 25581030
- Rv1910c, hypothetical protein: site GCGCTCAACGACG, experimental (Minch et al. 2015), PMID 25581030
Operon starting at Rv1933c
  - Rv1936, monooxygenase: site CGGGAAACACCTTGCTGACCATC, experimental (Minch et al. 2015), PMID 25581030
- Rv1975, hypothetical protein: site CGGGCAGCAGCCCGTAG, experimental (Minch et al. 2015), PMID 25581030
- Rv1995, hypothetical protein: site CCAGTCCGGTGAGCA, experimental (Minch et al. 2015), PMID 25581030
- rpsT (Rv2412), 30S ribosomal protein S20: site CAACTCGGCGGCCACCAACG, experimental (Minch et al. 2015), PMID 25581030
Operon starting at Rv2432c
  - Rv2434c, transmembrane protein: site GGGCTACACCTCGACGA, experimental (Minch et al. 2015), PMID 25581030
- Rv2452c, hypothetical protein: site GGGCAACACCACTTCG and GGGCAACACCACTTCG, experimental (Minch et al. 2015), PMID 25581030
- Rv2516c, hypothetical protein: site GGACAGCACCCCGACGGCCAACG, experimental (Minch et al. 2015), PMID 25581030
Operon starting at Rv2516c
  - Rv2517c, hypothetical protein: site GGACAGCACCCCGACGGCCAACG and GGACAGCACCCCGACGGCCAACG, experimental (Minch et al. 2015), PMID 25581030
- Rv2957, PGL/p-HBAD biosynthesis glycosyltransferase: experimental (Minch et al. 2015), PMID 25581030
Operon starting at Rv3109
  - moaD1 (Rv3112), molybdenum cofactor biosynthesis protein MoaD: site TGATCAACGAC, experimental (Minch et al. 2015), PMID 25581030
- Rv3406, dioxygenase: site GCACCAACTCGATGA, experimental (Minch et al. 2015), PMID 25581030
- kstR (Rv3574), HTH-type transcriptional regulator KstR: site GGCAACAGCACGACG, experimental (Minch et al. 2015), PMID 25581030
- Rv3636, pseudo: site ATCATCTCGGTGA, experimental (Minch et al. 2015), PMID 25581030
- Rv3902c, hypothetical protein: experimental (Minch et al. 2015), PMID 25581030
Operon starting at Rv0002
  - recF (Rv0003), DNA replication/repair protein RecF: site CACCGCGGTGGCCACC, experimental (Minch et al. 2015), PMID 25581030

Repressed targets (46):
- fadD4 (Rv0214), fatty-acid--CoA ligase FadD4: site GCAGCAACGCGCCG, experimental (Minch et al. 2015), PMID 25581030
- Rv0268c, hypothetical protein: site ATCATCCCGACGA, experimental (Minch et al. 2015), PMID 25581030
- pcp (Rv0319), pyrrolidone-carboxylate peptidase: site CCGCGATCATCA, experimental (Minch et al. 2015), PMID 25581030
- Rv0331, dehydrogenase/reductase: site CAACTCGACGAT, experimental (Minch et al. 2015), PMID 25581030
- Rv0430, hypothetical protein: site CGGGCATCATCGCC, experimental (Minch et al. 2015), PMID 25581030
- mazF1 (Rv0456A), toxin MazF1: site GGGCACCTATGCGTTGGCCAACA, experimental (Minch et al. 2015), PMID 25581030
- Rv0458, aldehyde dehydrogenase: site CACCACGCTGGACAGCTA, experimental (Minch et al. 2015), PMID 25581030
- PE_PGRS7 (Rv0578c), PE-PGRS family protein PE_PGRS7: site AGCTCCACGAAC, experimental (Minch et al. 2015), PMID 25581030
- echA3 (Rv0632c), enoyl-CoA hydratase EchA3: site GTCATCAGCTCGATGCG, experimental (Minch et al. 2015), PMID 25581030
Operon starting at Rv0848
  - Rv0854, hypothetical protein: site GCAGCACCACGGTGATC, experimental (Minch et al. 2015), PMID 25581030
- pabB (Rv1005c), para-aminobenzoate synthase component I: site CATCACCACCGCGTCCATCAA and CATCACCACCGCGTCCATCAA, experimental (Minch et al. 2015), PMID 25581030
Operon starting at Rv1023
  - trcR (Rv1033c), two component transcriptional regulator TrcR: site CACCTTGACCAGCAACG, experimental (Minch et al. 2015), PMID 25581030
- vapB32 (Rv1113), antitoxin VapB32: site AGCAGCTCCGC, experimental (Minch et al. 2015), PMID 25581030
- Rv1435c, hypothetical protein: site CGCGCTGAACATC, experimental (Minch et al. 2015), PMID 25581030
- Rv1532c, hypothetical protein: site GGCAGCAGCACGTCGA, experimental (Minch et al. 2015), PMID 25581030
Operon starting at Rv1530
  - Rv1533, monooxygenase: site CAGCTCCTTGAACA, experimental (Minch et al. 2015), PMID 25581030
- PE17 (Rv1646), PE family protein PE17: site CATCATCCCGGTGCGCA, experimental (Minch et al. 2015), PMID 25581030
Operon starting at Rv1697
  - mctB (Rv1698), copper transporter MctB: site CGGGCAACACCACCT, experimental (Minch et al. 2015), PMID 25581030
- Rv1754c, hypothetical protein: site CGAACATCGACG, experimental (Minch et al. 2015), PMID 25581030
- Rv1830, HTH-type transcriptional regulator: experimental (Minch et al. 2015), PMID 25581030
- vapB14 (Rv1952), antitoxin VapB14: experimental (Minch et al. 2015), PMID 25581030
- nrdF1 (Rv1981c), ribonucleoside-diphosphate reductase subunit beta NrdF1: site GCACCGCAATGATC, experimental (Minch et al. 2015), PMID 25581030
- Rv1985c, HTH-type transcriptional regulator: site ACGGGCTACAGCTCCA, experimental (Minch et al. 2015), PMID 25581030
- cmtR (Rv1994c), HTH-type transcriptional regulator CmtR: site ACGGACATCACCTCGGT, experimental (Minch et al. 2015), PMID 25581030
- cysQ (Rv2131c), 3'(2'),5'-bisphosphate nucleotidase CysQ: site ATCAACTCGTTGA, experimental (Minch et al. 2015), PMID 25581030
- Rv2132, hypothetical protein: site ATCAACTCGTTGA, experimental (Minch et al. 2015), PMID 25581030
- wag31 (Rv2145c), cell wall synthesis protein Wag31: site GCAGCAGCACCATGATCGA, experimental (Minch et al. 2015), PMID 25581030
Operon starting at Rv2189c
  - ctaE (Rv2193), cytochrome C oxidase subunit III: site AACTCGAAGAACATCG, experimental (Minch et al. 2015), PMID 25581030
- glnA2 (Rv2222c), glutamine synthetase: site ACGGGCAccaTCAACGCGCTGTACA, experimental (Minch et al. 2015), PMID 25581030
Operon starting at Rv2313c
  - Rv2323c, hypothetical protein: site G---CAATTCGATGACCACCAACG and G---CAATTCGATGACCACCAACG, experimental (Minch et al. 2015), PMID 25581030
Operon starting at Rv2365c
  - Rv2367c, endoribonuclease: site GGATCAGCTCGGGGTCCATC, experimental (Minch et al. 2015), PMID 25581030
- Rv2387, hypothetical protein: experimental (Minch et al. 2015), PMID 25581030
- Rv2729c, integral membrane protein: site AATATCGCGACGAACA, experimental (Minch et al. 2015), PMID 25581030
- esxQ (Rv3017c), ESAT-6 like protein EsxQ: site GCACCATCAC, experimental (Minch et al. 2015), PMID 25581030
Operon starting at Rv3057c
  - Rv3058c, TetR family transcriptional regulator: site TCACGCCGTCGTTCAACAAC, experimental (Minch et al. 2015), PMID 25581030
- cyp136 (Rv3059), cytochrome P450 Cyp136: site TCACGCCGTCGTTCAACAAC, experimental (Minch et al. 2015), PMID 25581030
- Rv3172c, hypothetical protein: site GGGCATCAACGCCA, experimental (Minch et al. 2015), PMID 25581030
- Rv3269, hypothetical protein: site CCAGCTCGTCGCGCAACA, experimental (Minch et al. 2015), PMID 25581030
- Rv1986, amino acid transporter: site GGCAGCATCTCC, experimental (Minch et al. 2015), PMID 25581030
- whiB1 (Rv3219), transcriptional regulator WhiB1: site ATCAACAAC, experimental (Minch et al. 2015), PMID 25581030
- TB7.3 (Rv3221c), acetyl-CoA carboxylase biotin carboxyl carrier protein subunit: site ACACCTCGGCGATCA, experimental (Minch et al. 2015), PMID 25581030
- lat (Rv3290c), L-lysine-epsilon aminotransferase: site GGGCATCATCTGGTTG, experimental (Minch et al. 2015), PMID 25581030
Operon starting at Rv3502c
  - fdxD (Rv3503c), ferredoxin FdxD: site TGACCATCAAC, experimental (Minch et al. 2015), PMID 25581030
Operon starting at Rv3509c
  - Rv3510c, hypothetical protein: site AACGCGATGACCATCGA, experimental (Minch et al. 2015), PMID 25581030
- lsr2 (Rv3597c), iron-regulated H-NS-like protein: site ACTCCCCGGTCACCAA, experimental (Minch et al. 2015), PMID 25581030
Operon starting at Rv3733c
  - tgs2 (Rv3734c), diacyglycerol O-acyltransferase: site ATGCCCAACGAC, experimental (Minch et al. 2015), PMID 25581030
